# GNB5
Organism: Homo sapiens

Complexes listed under this subunit:
GNB5, RGS7, GPR158 x2 [PDB; PDB:7ewp, PDB:7ewr]